Reaction: UDP (MNXM1102128) + 1-18:2-2-16:0-digalactosyldiacylglycerol (MNXM9562) = UDP-alpha-D-galactose (MNXM1104754) + 1-18:3-2-16:1-monogalactosyldiacylglycerol (MNXM7980)
Not balanced or not checked.
Compounds:
- UDP (MNXM1102128; chebi:58223), C9H11N2O12P2, charge -3, SMILES O=C1C=CN([C@@H]2O[C@H](COP(=O)([O-])OP(=O)([O-])[O-])[C@@H](O)[C@H]2O)C(=O)N1
- 1-18:2-2-16:0-digalactosyldiacylglycerol (MNXM9562; metacycM:CPD-8161), C49H88O15, charge 0, SMILES CCCCC/C=C\C/C=C\CCCCCCCC(=O)OC[C@H](CO[C@@H]1O[C@H](CO[C@@H]2O[C@H](CO)[C@H](O)[C@H](O)[C@H]2O)[C@H](O)[C@H](O)[C@H]1O)OC(=O)CCCCCCCCCCCCCCC
- UDP-alpha-D-galactose (MNXM1104754; chebi:66914), C15H22N2O17P2, charge -2, SMILES O=C1C=CN([C@@H]2O[C@H](COP(=O)([O-])OP(=O)([O-])O[C@H]3O[C@H](CO)[C@H](O)[C@H](O)[C@H]3O)[C@@H](O)[C@H]2O)C(=O)N1
- 1-18:3-2-16:1-monogalactosyldiacylglycerol (MNXM7980; metacycM:CPD-8076), C43H74O10, charge 0, SMILES CC/C=C\C/C=C\C/C=C\CCCCCCCC(=O)OC[C@H](CO[C@@H]1O[C@H](CO)[C@H](O)[C@H](O)[C@H]1O)OC(=O)CCCCC/C=C\CCCCCCCC

The same reaction in each source database:
- ModelSEED: UDP-galactose + 4 H+ + 1-(9Z,12Z,15Z-octadecatrienoyl)-2-(7Z-hexadecenoyl)-3-O-beta-D-galactosyl-sn-glycerol = UDP + 1-18:2-2-16:0-digalactosyldiacylglycerol

Names: Digalactosyldiacylglycerol synthase; RXN-1225.c.chlamyexp.CPD-8076_CPD-8161; digalactosyldiacylglycerol synthase
EC numbers: 2.4.1.241 (digalactosyldiacylglycerol synthase)
Source identifiers: ModelSEED rxn38945
MetaNetX MNXR182635
